Molecular genetic model (adapted from ; ; ; )
MiR-23a/-24-induced gene silencing results in mesothelial cell integration of pancreatic cancer. H Listing, et al. Br J Cancer. 2015 Jan 6;112(1):131-139. PMC4453619, F7

Molecular genetic model (adapted from ; ; ; ). This in silico model is highly simplified and points out the crucial essentials of our results. (Top, left; canonical Wnt/β-catenin pathway) The destruction complex Axin1 leads to the phosphorylation of β-catenin. Phosphorylated β-catenin is ubiquitinated by the E3 ubiquitin ligase and then degraded proteasomally (off-status). The activation of the two receptors FZD and LRP5 by Wnt leads to membrane recruitment of the destruction complex. The E3 ubiquitin ligase is no longer able to ubiquitinate β-catenin of membrane-associated Axin1 (on-status). Consequently, the cytoplasmatic amount of β-catenin increases. MiR-23a and miR-24 lead to the downregulation of FZD5. Subsequently, Wnt cannot adhere to its receptors, the signal transduction is precluded and the Wnt/β-catenin signalling pathway remains in its off-status. In this case, the β-catenin phosphorylation, ubiquitination and degradation take place without any regulatory inhibition. The cytoplasmatic β-catenin amount decreases. Consequently, two inverse effects seem to occur. First, the lack of cytoplasmatic β-catenin could result in the destabilisation of catenation between the cadherin–catenin complex and the actin cytoskeleton. This could be responsible for the observed loss of cell polarity in the cell lines of group A. Second, an increase of cytoplasmatic β-catenin leads to an increase of nuclear β-catenin as well. βeta-catenin bound to TCF/LEF acts as a negative transcription factor (). It suppresses the expression of E-cadherin. Subsequently, the decrease of β-catenin leads to an increased expression of E-cadherin. This function of β-catenin seems to be a compensatory long-term feedback mechanism to maximise the small amount of cytoplasmatic β-catenin trying to restabilise the connection between the CCC and the cytoskeleton. (Bottom, right) Further, this attempt of compensatory feedback mechanism could be abrogated by the simultaneous downregulation of HNF1B. The expression of E-cadherin is enhanced by HNF1B serving as a positive transcription factor (). Thus, our results emphasise that the upregulation of miR-24 leads to the downregulation of HNF1B followed by decreased expression of E-sadherin with the loss of cell polarity. (Top, right; CCC) The cadherin–catenin complex (CCC) forms homologous cell–cell adhesion. The CCC includes the stable membrane-associated β-catenin pool. The E3 ubiquitin ligase leads to the ubiquitination of E-cadherin. Previous to the following endosomal degradation of E-cadherin, β-catenin dissociates from E-cadherin. Subsequently, the cytoplasmatic pool of β-catenin increases. We suppose that, most likely, TMEM92 interacts competitively with the E3 ubiquitin ligase and stabilises the amount of the CCC. MiR-24 leads to the downregulation of TMEM92. Downregulated TMEM92 fails to block the E3 ubiquitin ligase. Consequently, E-cadherin degradation is increased. The amount of E-cadherin decreases, cytoplasmatic β-catenin increases after dissociation, and the CCC and intercellular adhesion are destabilised. Possibly, the increase of dissociated β-catenin is immediately intercepted, because the same mechanism leads to a decreased pool of cytoplasmatic β-catenin. By competitive binding, TMEM92 inhibits the E3 ubiquitin ligase and consequently blocks β-catenin degradation. Thus, the gene silencing of TMEM92 by the upregulation of miR-24 appears to increase the degradation of β-catenin as well as E-cadherin. This mechanism also leads to the destabilisation of the CCC.

Possible Homo sapiens genes, matched automatically to the figure's text: FZD5, CTNNB1, HNF1B, LRP6, LRP5
